D3Z763
Organism: Mus musculus

Ligands in cell-cell communication lists:
- Dhh (Desert hedgehog protein): listed by OmniPath ligrecextra; PMID 20519495
- Ihh (Indian hedgehog protein): listed by OmniPath ligrecextra; PMID 20519495
- Shh (Sonic hedgehog protein): listed by OmniPath ligrecextra; stimulation; PMID 30613383, 17086203, 16647304